Curated chemical-gene interactions, Comparative Toxicogenomics Database
Organism: Xenopus laevis

Interactions in context:
- the compound inhibits the reaction [[6-fluorotestosterone co-treated with Norgestrel] binds to and results in increased activity of AR.L protein] (PMID 33049310)
- the compound binds to and results in increased activity of ESR1.L protein (PMID 33049310)
- the compound binds to and results in increased activity of ESR2.L protein (PMID 33049310)

Compound: Cyproterone Acetate (MeSH D017373)
